Bordbar2011_TissueSpecific-Myocyte_MetablicNetwork (BioModels MODEL1111070002): Glutathione Metabolism
Organism: Homo sapiens
6 reactions and 8 genes.

1. hydroxyacylglutathione hydrolase (GLYOX), EC 3.1.2.6
   H2O + (R)-S-Lactoylglutathione → Reduced glutathione + H+ + D-Lactate  (cytoplasm)
   Genes: NM_001040427.1 or NM_005326.4 or NM_207112.1 or NM_032304.2

2. gamma-glutamyltransferase (GGTA)
   Reduced glutathione + H2O → Cys-Gly + L-Glutamate  (cytoplasm)

3. alanyl aminopeptidase (cys-gly) (AMPTASECG), EC 3.4.11.1, 3.4.11.2, 3.4.11.23
   Cys-Gly + H2O → L-Cysteine + Glycine  (cytoplasm)
   Genes: NM_001150.2

4. glutamate-cysteine ligase (GLUCYSL)
   ATP + L-Cysteine + L-Glutamate → ADP + gamma-L-Glutamyl-L-cysteine + H+ + Phosphate  (cytoplasm)
   Genes: NM_001498.2 and NM_002061.2

5. glutathione synthase, reversible (GTHSr)
   ATP + gamma-L-Glutamyl-L-cysteine + Glycine ⇌ ADP + Reduced glutathione + H+ + Phosphate  (cytoplasm)
   Genes: NM_000178.2

6. glutathione peridoxase (GTHP)
   2 Reduced glutathione + Hydrogen peroxide ⇌ Oxidized glutathione + 2 H2O  (cytoplasm)

Genes: NM_001150.2, NM_001498.2, NM_002061.2, NM_001040427.1, NM_005326.4, NM_207112.1, NM_032304.2, NM_000178.2